Contribution of BBB breakdown and dysregulated BBB transport to AD pathophysiology based on findings in animal models, as shown in  and
Alzheimer’s disease: A matter of blood–brain barrier dysfunction?. Axel Montagne, et al. J Exp Med. 2017 Nov 6;214(11):3151-3169. PMC5679168, F1

Contribution of BBB breakdown and dysregulated BBB transport to AD pathophysiology based on findings in animal models, as shown in and . BBB breakdown (left) leads to perivascular accumulation of blood-derived neurotoxic products in the brain, such as red blood cell (RBC)–derived hemoglobin (Hb) and free iron (Fe2+) generating reactive oxygen species (ROS) and oxidant stress to neurons; potentially toxic plasma proteins such as fibrin(ogen), plasmin(ogen), thrombin, and/or autoantibodies, which could lead to neuronal injury, cell death, and inflammatory response; and albumin contributing to the development of edema, hypoperfusion, and tissue hypoxia. Pericyte detachment, degeneration, and loss leads to BBB breakdown. Apolipoprotein E (APOE) isoforms differentially regulate pericyte metabolism and BBB integrity. APOE2 and APOE3, but not APOE4, act via low-density lipoprotein receptor–related protein-1 (LRP1) on pericytes to inhibit the proinflammatory cyclophilin A (CypA)–matrix metallopeptidase-9 (MMP-9) pathway. When activated by APOE4, this pathway leads to MMP-9–mediated degradation of BBB tight junction and basement membrane proteins causing BBB breakdown. Dysregulated BBB transport (right) leads to a loss of equilibrium between Alzheimer’s amyloid β (Aβ) efflux and influx across the BBB, which is a key mechanism that maintains brain Aβ homeostasis. Aβ efflux is normally mediated via its receptors on brain endothelium, including LRP1, which works closely with phosphatidylinositol-binding clathrin assembly protein (PICALM) to clear Aβ monomers, oligomers, and aggregates from brain across the BBB; LRP2, which clears Aβ in a form of complexes with APOJ (clusterin); and P-glycoprotein (Pgp), which mediates active efflux of Aβ from brain endothelium to blood. LRP1 and Pgp BBB levels are reduced in AD models before Aβ deposition, which contributes to Aβ accumulation in the brain. Aβ influx from blood to brain is mediated by the receptor for advanced glycation end products (RAGE), which also triggers an inflammatory response. RAGE expression at the BBB is increased in AD models, which contributes to Aβ accumulation in the brain and inflammatory response. APOE isoforms differentially regulate Aβ clearance. Aβ complexes with human APOE2 and APOE3 isoforms are cleared across the BBB by LRP1. APOE4 has lower affinity for LRP1 and binds to the very-low-density lipoprotein receptor (VLDLR), which slowly transports its ligands across the BBB, including the APOE4–Aβ complex, causing its accumulation in the brain. BBB GLUT1 transporter delivers glucose to the brain across the BBB and is down-regulated in AD models. Its reduction accelerates BBB breakdown and Aβ pathology and leads to tau pathology and neuronal loss. BBB MFSD2a (major facilitator superfamily domain–containing protein 2) transports essential ω-3 fatty acids into the brain, which is essential for brain development, cognition, and maintenance of BBB integrity. Aβ can also accumulate in the perivascular space (PVS) between astrocyte end-feet and the vessel wall because of inefficient drainage along the perivascular route.

Possible Homo sapiens genes, matched automatically to the figure's text: PICALM, LRP2, VLDLR, MFSD2A
